KCNQ2: pathway-derived functional interactions
Reactome functional interaction network. Organism: Homo sapiens.

KCNQ2 is functionally linked, without direction, to [same complex, shared input] ANK1, ANK2, NFASC, NRCAM, SPTA1, SPTAN1, SPTB, SPTBN1, SPTBN2, SPTBN4, SPTBN5.
KCNQ2 is functionally linked, without direction, to [same complex] KCNAB1, KCNAB2, KCNAB3.